RASL11B (RAS-like, family 11, member B)
Signalling relations curated in SPIKE. Organism: Homo sapiens.

Interacts with: EWSR1 (IP) [PMID 16189514, 16713569]